Candidate Homo sapiens genes, from OCR of the figure and alias matching: PAM, TNF, NOD2, TLR2

Caption: The compound collection was screened for inhibitors of MDP-induced IL-8 secretion in 293/hNOD2 stable cells. Active inhibitors were then tested for selectivity against IL-8 induced by alternative pathways including NOD1, TNFR1 and TLR2 as well as for direct inhibitors of RIP2 kinase. The activity of selective NOD2 inhibitors was then confirmed in cells expressing NOD2 endogenously and against agonist-independent NOD2 signaling.
Paper: Identification of Benzimidazole Diamides as Selective Inhibitors of the Nucleotide-Binding Oligomerization Domain 2 (NOD2) Signaling Pathway. David J. Rickard, et al. PLoS One. 2013;8(8):e69619. PMC3731320, Figure 1
Pathway figure: Identification of Benzimidazole Diamides as Selective Inhibitors of the Nucleotide-Binding Oligomerization Domain 2 (NOD2) Signaling Pathway
